Organism: Homo sapiens

Regulation collected from pathway and interaction resources:
- AR (Androgen receptor) regulates transcription of [this gene product] [HTRIdb; PMID 20610535]
- Binding partners, no direction known: APOBEC3C [HINT, HuRI, IntAct; PMID 33961781, 32296183]; MORF4L2 [HuRI, IntAct; PMID 32296183]

Intercellular roles and location: intracellular

Target: ZNF48
Identifier: Q96MX3
Protein name: Zinc finger protein 48